Organism: Escherichia coli O157:H7 (strain EC4115 / EHEC)

Sub-pathway: D-glycero-alpha-D-manno-heptose 7-phosphate and D-glycero-beta-D-manno-heptose 7-phosphate from sedoheptulose 7-phosphate
Step 1 of 1: Phosphoheptose isomerase, gene gmhA (ECH74115_0266), UniProt B5Z0M1, EC 5.3.1.28
  2 D-sedoheptulose 7-phosphate = D-glycero-alpha-D-manno-heptose 7-phosphate + D-glycero-beta-D-manno-heptose 7-phosphate [RHEA:27489]
  Cofactors: Zn(2+)
  Location: Cytoplasm
  Function: Catalyzes the isomerization of sedoheptulose 7-phosphate in D-glycero-D-manno-heptose 7-phosphate.
  Evidence for the pathway: by sequence model

Pathway: D-glycero-D-manno-heptose 7-phosphate biosynthesis (carbohydrate biosynthesis) in Escherichia coli O157:H7 (strain EC4115 / EHEC).
